2,2-(2-chlorophenyl-4'-chlorophenyl)-1,1-dichloroethene
Rattus norvegicus, Comparative Toxicogenomics Database, MeSH C054919

2,2-(2-chlorophenyl-4'-chlorophenyl)-1,1-dichloroethene binds to protein:
- Ar (PMID 14565775)
